Organism: Homo sapiens
Source: UniProt family, subfamily

Members (9):
MAS1L, MRGPRD, MRGPRE, MRGPRF, MRGPRG, MRGPRX1, MRGPRX2, MRGPRX3, MRGPRX4

Category: Mas